MNXR202597: reaction in the MetaNetX namespace

Reaction: H(+) (MNXM1) + octadecanoate (MNXM236) + 2-(4Z,7Z,10Z,13Z,16Z,19Z-docosahexaenoyl)-glycerol (MNXM62031) = 1-octadecanoyl-2-(4Z,7Z,10Z,13Z,16Z,19Z-docosahexaenoyl)-sn-glycerol (MNXM49536) + H2O (WATER)
Mass and charge balanced.
Compounds:
- H(+) (MNXM1; mnx:PROTON), H, charge 1, SMILES [H+]
- octadecanoate (MNXM236; chebi:25629), C18H35O2, charge -1, SMILES CCCCCCCCCCCCCCCCCC(=O)[O-]
- 2-(4Z,7Z,10Z,13Z,16Z,19Z-docosahexaenoyl)-glycerol (MNXM62031; chebi:186738), C25H38O4, charge 0, SMILES CC/C=C\C/C=C\C/C=C\C/C=C\C/C=C\C/C=C\CCC(=O)OC(CO)CO
- 1-octadecanoyl-2-(4Z,7Z,10Z,13Z,16Z,19Z-docosahexaenoyl)-sn-glycerol (MNXM49536; chebi:77129), C43H72O5, charge 0, SMILES CC/C=C\C/C=C\C/C=C\C/C=C\C/C=C\C/C=C\CCC(=O)O[C@@H](CO)COC(=O)CCCCCCCCCCCCCCCCC
- H2O (WATER; mnx:WATER), H2O, charge 0, SMILES [H]O[H]

The same reaction in each source database:
- Rhea 77107: 1-octadecanoyl-2-(4Z,7Z,10Z,13Z,16Z,19Z-docosahexaenoyl)-sn-glycerol + H2O = 2-(4Z,7Z,10Z,13Z,16Z,19Z-docosahexaenoyl)-glycerol + octadecanoate + H(+)
